Gm12610, Il33, Il1rl1 mouse PMID:31674275
GO-CAM causal activity model. Organism: Mus musculus.

Activities in causal order:
1. activity of Gm12610 [direct assay: PMID 31674275]
   occurs in: cardiac muscle cell [PMID 31674275]
   is causally upstream of or within apoptotic process [direct assay: PMID 31674275]
2. activity of Il33 [direct assay: PMID 31674275]
   occurs in: cardiac muscle cell [PMID 31674275]
   is causally upstream of or within response to wounding [direct assay: PMID 31674275]
3. activity of Il1rl1 [direct assay: PMID 31674275]
   occurs in: cardiac muscle cell [PMID 31674275]
   is causally upstream of or within response to wounding [direct assay: PMID 31674275]
4. activity of Gm12610 [direct assay: PMID 31674275]
   occurs in: cardiac muscle cell [PMID 31674275]
   is causally upstream of or within response to wounding [direct assay: PMID 31674275]
5. activity of Gm12610 [mutant phenotype: PMID 31674275]
   is causally upstream of or within step 6 (protein catabolic process) [mutant phenotype: PMID 31674275]
6. protein catabolic process
   input: Il33 [PMID 31674275]
7. activity of Gm12610 [mutant phenotype: PMID 31674275]
   is causally upstream of or within heart development [mutant phenotype: PMID 31674275]
8. protein binding, enabled by Gm12610 [physical interaction: PMID 31674275]
9. lncRNA binding, enabled by Usp17la [direct assay: PMID 31674275]

Gene products: Gm12610, Il1rl1, Il33, Usp17la